Ortholog: apelin receptor early endogenous ligand
KEGG ortholog K25355
Symbol: APELA

Pathways:
* Neuroactive ligand-receptor interaction (map04080)
* Apelin signaling pathway (map04371)

Genes in model organisms:
* Homo sapiens (human): APELA
* Mus musculus (house mouse): Apela
* Rattus norvegicus (rat): Apela
* Danio rerio (zebrafish): apela

Cross-references:
* GO: 0031704

References:
* Chng SC et al. ELABELA: a hormone essential for heart development signals via the apelin receptor. Dev Cell 27:672-80 (2013) doi:10.1016/j.devcel.2013.11.002
* Wang Z et al. Elabela-apelin receptor signaling pathway is functional in mammalian systems. Sci Rep 5:8170 (2015) doi:10.1038/srep08170
